Pathway figure: Four major immunotherapeutic strategies for glioma
Paper: Current Status and Evolution of Immunotherapy in Glioma Management. Jiaying Liu, et al. Int J Med Sci. 2026;23(6). PMC13181368, F5
Possible Homo sapiens genes, matched automatically to the figure's text: CD14, ADAM11, CCL22, IL2, CD274, PDCD1, RPL17, CARTPT, ATM, FASLG, FAS, FASN, TRA, TRAV29DV5, TRAJ60, TRAC

Caption: Schematic overview of four major immunotherapeutic strategies for glioma. 1) Peptide vaccines and dendritic cell (DC) vaccines: Peptide vaccines deliver tumor-associated antigens (TAAs) in combination with adjuvants, thereby inducing DC maturation in vivo. DC vaccines are generated by differentiating patient-derived CD14⁺ monocytes into immature DCs, followed by loading with tumor antigens. Mature DCs promote the activation and differentiation of T cells. Activated T cells cross the blood-brain barrier (BBB) and exert anti-glioma effects through Fas/FasL-mediated apoptosis and the perforin/granzyme release pathway. 2) Oncolytic virus therapy: Oncolytic viruses selectively infect and lyse glioma cells, releasing TAAs and damage-associated molecular patterns (DAMPs), which in turn activate DCs and initiate T cell responses, ultimately leading to tumor cell killing. 3) Immune checkpoint inhibitors: These inhibitors block immune checkpoint signaling pathways, reverse T cell exhaustion, and thereby eliminate glioma cells. 4) Chimeric antigen receptor T (CAR-T) cell therapy: Patient-derived peripheral blood mononuclear cells (PBMCs) are isolated, genetically modified to express chimeric antigen receptors (CARs), expanded ex vivo, and then infused back into the patient. CAR-T cells cross the BBB and specifically target and kill glioma cells
